Methionine Metabolism in Shigella dysenteriae Sd197
Subsystem of iSDY_1059, a genome-scale metabolic model of Shigella dysenteriae Sd197. It holds 14 reactions and 13 genes.

1. S-adenosylhomocysteine nucleosidase, EC 3.2.2.9
   S-Adenosyl-L-homocysteine + H2O => Adenine + S-Ribosyl-L-homocysteine  (cytosol)
   Genes: pfs

2. S-ribosylhomocysteine cleavage enzyme, EC 4.4.1.21
   S-Ribosyl-L-homocysteine => 4,5-dihydroxy-2,3-pentanedione + L-Homocysteine  (cytosol)
   Genes: ygaG

3. 4,5-dihydroxy-2,3-pentanedione cyclization (spontaneous)
   4,5-dihydroxy-2,3-pentanedione => (2R,4S)-2-methyl-2,4-dihydroxydihydrofuran-3-one  (cytosol)
   Genes: none (spontaneous)

4. (2R,4S)-2-methyl-2,3,3,4-tetrahydroxytetrahydrofuran synthesis (spontaneous)
   H2O + (2R,4S)-2-methyl-2,4-dihydroxydihydrofuran-3-one => (2R,4S)-2-methyl-2,3,3,4-tetrahydroxytetrahydrofuran  (cytosol)
   Genes: none (spontaneous)

5. 4,5-dihydroxy-2,3-pentanedione cyclization (spontaneous)
   4,5-dihydroxy-2,3-pentanedione => H2O + 4-hydroxy-5-methyl-3(2H)-furanone  (cytosol)
   Genes: none (spontaneous)

6. Methionine synthase, EC 2.1.1.13
   5-Methyltetrahydrofolate + L-Homocysteine => H+ + L-Methionine + 5,6,7,8-Tetrahydrofolate  (cytosol)
   Genes: metH or metE

7. Methionine adenosyltransferase, EC 2.5.1.6
   ATP + H2O + L-Methionine => S-Adenosyl-L-methionine + Phosphate + Diphosphate  (cytosol)
   Genes: metK

8. Methionine oxidation (spontaneous)
   Hydrogen peroxide + L-Methionine => H2O + L-Methionine Sulfoxide  (cytosol)
   Genes: none (spontaneous)

9. L-methionine-S-oxide reductase, EC 1.8.4.14, 1.8.4.13
   L-Methionine Sulfoxide + Reduced thioredoxin => H2O + L-Methionine + Oxidized thioredoxin  (cytosol)
   Genes: (msrA and trxC) or (msrA and trxA)

10. Methionine oxidation 2 (spontaneous)
   Hydrogen peroxide + L-Methionine => H2O + L-methionine-R-sulfoxide  (cytosol)
   Genes: none (spontaneous)

11. L-methionine-R-sulfoxide reductase, EC 1.8.4.14
   L-methionine-R-sulfoxide + Reduced thioredoxin => H2O + L-Methionine + Oxidized thioredoxin  (cytosol)
   Genes: (yeaA and trxC) or (yeaA and trxA)

12. Homoserine O-succinyltransferase, EC 2.3.1.46
   L-Homoserine + Succinyl-CoA => CoA + O-Succinyl-L-homoserine  (cytosol)
   Genes: metA

13. O-succinylhomoserine lyase (L-cysteine), EC 2.5.1.48
   L-Cysteine + O-Succinyl-L-homoserine => L-Cystathionine + H+ + Succinate  (cytosol)
   Genes: metB

14. Cystathionine b-lyase, EC 4.4.1.8
   L-Cystathionine + H2O => L-Homocysteine + Ammonium + Pyruvate  (cytosol)
   Genes: malY or metC

Genes: pfs, malY, metC, metK, metH, metE, msrA, trxC, trxA, yeaA, metA, ygaG, metB